Receptor: CCBE1
Organism: Homo sapiens
Protein name: Collagen and calcium-binding EGF domain-containing protein 1

Ligands in cell-cell communication lists:
ADAMTS3 (A disintegrin and metalloproteinase with thrombospondin motifs 3): listed by CellTalkDB, LIANA consensus, NicheNet v2; PMID 27159393
VEGFC (Vascular endothelial growth factor C): listed by CellTalkDB, LIANA consensus; PMID 27159393